STAU1
Organism: Homo sapiens
Identifier: O95793
Protein name: Double-stranded RNA-binding protein Staufen homolog 1

Regulation collected from pathway and interaction resources:
- MAP3K14 (Mitogen-activated protein kinase kinase kinase 14) acts on STAU1 [PhosphoPoint, SPIKE; PMID 14743216, 17145710]
- ROCK2 (Rho-associated protein kinase 2) acts on STAU1 [HPRD, InnateDB, PhosphoPoint; PMID 15121898, 16049941]
- FOXP3 (Forkhead box protein P3) regulates transcription of STAU1 [HTRIdb; PMID 20554955]
- TINCR acts on STAU1 [ncRDeathDB; PMID 25728677]
- Binding partners, no direction known: ADARB1 [HINT, HuRI; PMID 33961781]; CASC3 [HPRD, SPIKE; PMID 12843282, 17145710]; CDC42 [HPRD, InnateDB; PMID 15121898]; CFTR [HINT, IntAct; PMID 26618866, 35156780]; DHX9 [HPRD, InnateDB, IntAct, SPIKE; PMID 15121898, 16049941, 17145710]; DYNC1I1 [HPRD, SPIKE; PMID 15121898]; EIF2AK2 [HINT, InnateDB; PMID 21903422, 35271311]; FMR1 [HPRD, InnateDB; PMID 15121898]; HNRNPU [HPRD, SPIKE; PMID 15121898, 17145710]; IGF2BP1 [HINT, IntAct; PMID 19029303, 35271311]; INA [HPRD, InnateDB, SPIKE; PMID 15121898, 16049941]; IQGAP1 [HPRD, InnateDB, SPIKE; PMID 15121898, 16049941]; KIF2B [HPRD, SPIKE; PMID 15303970, 17145710]; MAPT [HPRD, SPIKE; PMID 15121898]; MYH1 [HPRD, InnateDB; PMID 15121898, 16049941]; NCBP1 [HPRD, SPIKE; PMID 15680326, 17145710]; NCL [HPRD, InnateDB, SPIKE; PMID 15121898, 16049941, 17145710]; NXT1 [HuRI, IntAct; PMID 25416956, 32296183]; PABPC1 [HPRD, InnateDB, SPIKE; PMID 15121898, 16049941]; PPP1CA [HINT, HPRD, Lit-BM-17, SPIKE; PMID 22321011, 12065664, 15231748, 15303970]; PRKRA [HINT, HuRI, IntAct; PMID 33961781, 32296183]; RAC1 [HPRD, SPIKE; PMID 15121898]; RPL28 [HPRD, InnateDB; PMID 15121898, 16049941]; RPL6 [HPRD, InnateDB, SPIKE; PMID 15121898, 16049941, 17145710]; RPL7A [HPRD, IntAct, SPIKE; PMID 15303970, 17145710]; RPLP0 [HINT, HPRD, InnateDB, IntAct, SPIKE; PMID 15303970, 33961781, 15121898, 16049941, 17145710]; RPS6 [HINT, HPRD, InnateDB, IntAct, SPIKE; PMID 29568061, 33961781, 15121898, 16049941, 17145710]; STAU1 [HINT, HPRD, InnateDB; PMID 30456389, 15121898, 16049941]; TUBB [HPRD, InnateDB, SPIKE; PMID 10022909, 15121898, 16049941]; TUBB3 [HPRD, SPIKE; PMID 15121898, 17145710]
- Binding partners, no direction known: UPF1 [HINT, HPRD, IntAct, SPIKE; PMID 15680326, 23722113, 35271311, 17145710]

Intercellular roles and location: intracellular